# ZNF385A (zinc finger protein 385A)

Organism: Homo sapiens
Source: CollecTRI2
Regulator class: DNA-binding transcription factor
Content: signed links from curated resources and from text mining of abstracts (ExTRI2); counts in brackets are statements of an increase or a decrease

Activated targets (1):
- TP53 (tumor protein p53): ExTRI2 (3 up, 0 down); PMID 21402775

Repressed targets (2):
- CDKN1A (cyclin dependent kinase inhibitor 1A): ExTRI2; PMID 16382142
- MDM2 (MDM2 proto-oncogene): ExTRI2; PMID 16382142

Targets with no sign in the literature, given a positive sign by the database's default rules (1):
- CEBPA (CCAAT enhancer binding protein alpha): ExTRI2; PMID 18418387
